Organism: Arabidopsis thaliana
Source: AraCyc PMN 17

Reaction steps:
1. a uridine in 18S rRNA => a 18S rRNA pseudouridine (EC 5.4.99)
   enzyme: H/ACA ribonucleoprotein complex subunit 4, encoded by AT3G57150
2. S-adenosyl-L-methionine + a 18S rRNA pseudouridine => S-adenosyl-L-homocysteine + an 18S rRNA N1-methylpseudouridine + H+ (EC 2.1.1.260)
   no enzyme is linked to this step in the database
3. S-adenosyl-L-methionine + an 18S rRNA N1-methylpseudouridine => S-methyl-5'-thioadenosine + an N1-methyl-N3-aminocarboxypropyl-pseudouridine in 18S rRNA + H+ (EC 2.5.1.157)
   no enzyme is linked to this step in the database

Genes (1): NAP57

Pathway name: N¹-methyl-N³-aminocarboxypropyl-pseudouridine-modified rRNA biosynthesis

Identifier: PWY-8341
Pathway class: Nucleic Acid Processing
References: PMID 7630735, 27084949

Summary:
Supporting evidence for this pathway in Arabidopsis thaliana col: This pathway is on the list of Accept-If-Predicted Pathways (AIPP) generated for the COMET project, which includes pathways that are present widely throughout the plant kingdom. The AIPP list contains pathways that are automatically accepted if they are predicted for any plant species database. However, AIPP pathways are not automatically imported into databases if they are not predicted by the Pathologic program. Summary from MetaCyc: N1-methyl-N3-aminocarboxypropyl-pseudouridine (m1acp3ψ) is considered the most complex modification found in eukaryotic rRNA. The modified base is located at the tip of helix 31 of the 18S rRNA, and is strongly conserved in eukaryotes. The formation of this modified nucleotide requires three successive modification reactions. The process begins with the snR35 H/ACA snoRNP guided conversion of uridine into pseudouridine [PMID 7630735]. In a second step, the essential SPOUT-class methyltransferase EC 2.1.1.260 (Nep1/Emg1) modifies the pseudouridine to N1-pseudouridine [PMID 18208838, 20047967, 20972225], and finally EC 2.5.1.157 (Str3) transfers an N3-aminocarboxypropyl moiety from S-adenosyl-L-methionine, forming the final N1-methyl-N3-[(3S)-aminocarboxypropyl]-pseudouridine modification [PMID 27084949]. The two former reactions take place early, in the nucleolus and nucleus, while the third reaction occurs late during 40S rRNA biogenesis in the cytoplasm [PMID 629754, 25200078].
